# protein nanos 1
KEGG ortholog K18741
Symbol: NANOS1, NOS1

## Diseases
Spermatogenic failure (H01282)

## Functional classification
KEGG Orthology (KO) > Brite Hierarchies > Protein families: genetic information processing > Messenger RNA biogenesis
Messenger RNA biogenesis > Eukaryotic type > mRNA surveillance and transport factors > Factors involved in mRNA localization > Factors that have mRNA localization signals

## Genes in model organisms
Homo sapiens (human): NANOS1
Mus musculus (house mouse): Nanos1
Drosophila melanogaster (fruit fly): nanos
Rattus norvegicus (rat): Nanos1
Danio rerio (zebrafish): nanos2, nanos1

## References
Verrotti AC and Wharton RP. Nanos interacts with cup in the female germline of Drosophila. Development 127:5225-32 (2000)
